Regulon: Cobalamin regulon
Species: Vibrio vulnificus CMCP6
Database: RegPrecise 3
Biological process: Cobalamin biosynthesis
Effector: Adenosylcobalamin
Regulator family: RF00174
Regulog: Cobalamin - Vibrionales
Regulator type: RNA regulatory element
Size: 3 genes in 1 operons
Method: comparative genomics reconstruction; positions are relative to the first gene's start codon

Regulated operons:
- btuB-COG2102-COG0796. Element: AGTATGCGCTTCAAG... at -249 (score 101.8). Genes: btuB (VV1_1173): Outer membrane vitamin B12 receptor BtuB; COG2102 (VV1_1174): Hypothetical amidotransferase related to B12 salvage; COG0796 (VV1_1175): putative glutamate racemase (EC 5.1.1.3).
